Regulated operon: mntABCD
Species: Bacillus subtilis 168
Database: DBTBS 4.1

Genes
Genes Synonyms Direction Genome position Function COG ID
mntA ytgA - 3145038..3145958 COG0803P
mntB ytgB - 3144267..3145019 COG1121P
mntC ytgC - 3142954..3144261 COG1108P
mntD ytgD - 3142077..3142964 COG1108P

Operon evidence: Northern blotting (4.0 kb transcript)
Reference: Que Q & Helmann JD (2000), Nickel M, et al. (2004)

Promoters

Binding factor Regulation Location Absolute position Binding seq.(cis-element) Experimental evidence
MntR Positive at low Mn(II) concentration ND 3146070..3146089 AATTTTGCATGAGGGAAACT Que Q & Helmann JD (2000): DB GS RG HM

Terminator

Terminator sequence Absolute position Position from stop codon Free energy [kcal/mol] Downstream of
AGAAAGAGCTGGCTGATGCAGCTCTTTCTTTTAATTATA
     >>>>>>>>    <<<<<<<
3142069..3142087
-10..8
-9.6
mntD
